chlorobenzene
Mus musculus, Comparative Toxicogenomics Database, MeSH C031294

Chlorobenzene results in increased expression of protein:
- Il1a (PMID 23178550)
